Organism: Streptococcus agalactiae serotype Ia (strain ATCC 27591 / A909 / CDC SS700)

Sub-pathway: chorismate from D-erythrose 4-phosphate and phosphoenolpyruvate
Step 2 of 7: 3-dehydroquinate synthase, gene aroB (SAK_1411), UniProt Q3K0D4, EC 4.2.3.4
  7-phospho-2-dehydro-3-deoxy-D-arabino-heptonate = 3-dehydroquinate + phosphate [RHEA:21968]
  Cofactors: Co(2+), Zn(2+), NAD(+)
  Location: Cytoplasm
  Function: Catalyzes the conversion of 3-deoxy-D-arabino-heptulosonate 7-phosphate (DAHP) to dehydroquinate (DHQ).
  Evidence for the pathway: by sequence model
Step 3 of 7: 3-dehydroquinate dehydratase, gene aroD (SAK_1412), UniProt Q3K0D3, EC 4.2.1.10
  3-dehydroquinate = 3-dehydroshikimate + H2O [RHEA:21096]
  Function: Involved in the third step of the chorismate pathway, which leads to the biosynthesis of aromatic amino acids. Catalyzes the cis-dehydration of 3-dehydroquinate (DHQ) and introduces the first double bond of the aromatic ring to yield 3-dehydroshikimate.
  Evidence for the pathway: by sequence model
Step 6 of 7: 3-phosphoshikimate 1-carboxyvinyltransferase, gene aroA (SAK_0715), UniProt Q3K2B0, EC 2.5.1.19
  3-phosphoshikimate + phosphoenolpyruvate => 5-O-(1-carboxyvinyl)-3-phosphoshikimate + phosphate [RHEA:21256]
  Location: Cytoplasm
  Evidence for the pathway: by sequence model
Step 7 of 7: Chorismate synthase, gene aroC (SAK_1410), UniProt Q3K0D5, EC 4.2.3.5
  5-O-(1-carboxyvinyl)-3-phosphoshikimate = chorismate + phosphate [RHEA:21020]
  Cofactors: FMNH2
  Evidence for the pathway: by sequence model

Pathway: chorismate biosynthesis (metabolic intermediate biosynthesis) in Streptococcus agalactiae serotype Ia (strain ATCC 27591 / A909 / CDC SS700).
